C6 (MGI:MGI:88233)
GO-CAM causal activity model. Organism: Mus musculus.

Annotated activities:
- C6 acts causally upstream of or within in utero embryonic development [PMID 18947875]